PRLR mutation
KEGG variant 5618v1, Homo sapiens
Type: Loss of function
Gene: PRLR  prolactin receptor isoform 1 precursor

[Variations]
mutations; OmimVar: 176761

[Networks]
Hormone/cytokine signaling (nt06325)
JAK-STAT signaling (nt06518)

[Diseases]
Hyperprolactinemia (H01388)

[References]
Newey PJ et al. Mutant prolactin receptor and familial hyperprolactinemia. N Engl J Med 369:2012-20 (2013) PMID:24195502
Schuff KG et al. Lack of prolactin receptor signaling in mice results in lactotroph proliferation and prolactinomas by dopamine-dependent and -independent mechanisms. J Clin Invest 110:973-81 (2002) PMID:12370275
